SEED subsystem: High affinity phosphate transporter and control of PHO regulon

Functional roles, each with the reactions it catalyses.

Phosphate ABC transporter, periplasmic phosphate-binding protein PstS (TC 3.A.1.7.1)
  rxn05145: H2O [inside] + ATP [inside] + Phosphate [outside] => ADP [inside] + 2 Phosphate [inside] + H+ [inside]
Phosphate transport ATP-binding protein PstB (TC 3.A.1.7.1)
  rxn05145: H2O [inside] + ATP [inside] + Phosphate [outside] => ADP [inside] + 2 Phosphate [inside] + H+ [inside]
Phosphate transport system permease protein PstA (TC 3.A.1.7.1)
  rxn05145: H2O [inside] + ATP [inside] + Phosphate [outside] => ADP [inside] + 2 Phosphate [inside] + H+ [inside]
Phosphate transport system permease protein PstC (TC 3.A.1.7.1)
  rxn05145: H2O [inside] + ATP [inside] + Phosphate [outside] => ADP [inside] + 2 Phosphate [inside] + H+ [inside]

Class: Phosphorus Metabolism